# Fluorene + Oxygen + 2 H+ <=> 3,4-Dihydroxyfluorene
KEGG reaction R05541

[Equation]
Fluorene + Oxygen + 2 H+ <=> 3,4-Dihydroxyfluorene

[Compounds]
* Oxygen (C00007, O2)
* H+ (C00080, H)
* Fluorene (C07715, C13H10)
* 3,4-Dihydroxyfluorene (C07717, C13H10O2)

[Substrate-product pairs]
* Fluorene / 3,4-Dihydroxyfluorene (RC01413)

[Pathways]
* Polycyclic aromatic hydrocarbon degradation (map00624)
* Microbial metabolism in diverse environments (map01120)
